The PM@QR/RP-NP preparation (Scheme A)
A biomimetic nanomedicine alleviates liver transplant-related biliary injury by sequentially inhibiting oxidative stress and regulating macrophage polarization via Nrf-2/HO-1 and JNK pathways. Tian Dong, et al. Mater Today Bio. 2025 Jun;32(NA). PMC12059350, S1

Schematic illustration of the PM@QR/RP-NP preparation (Scheme A). The expression of the Nrf-2/HO-1 signaling pathway is enhanced by using quercetin to clear ROS and maintain mitochondrial stability, thereby alleviating oxidative stress damage to endothelial cells in the early stage of IRI. In the middle and late stages of IRI, rapamycin is used to reduce the JNK signaling pathway in M1 macrophages, alleviating the effects of inflammatory factors on the inflammatory microenvironment and promoting macrophage polarization to M2, thereby solving the long-term inflammatory damage caused by excessive release of inflammatory factors by synergistic treatment to alleviate biliary complications after liver transplantation (Scheme B)

Candidate Homo sapiens genes, from OCR of the figure and alias matching: NFE2L2, HMOX1, IL1A, IL1B, TNF, MAPK8, MAPK9, MAPK10, IL10, IL6
